Organism: Homo sapiens
Source: HGNC, mainclass

Members (8):
- AKTIP, FHIP1A, FHIP1B, FHIP2A, FHIP2B, HOOK1, HOOK2, HOOK3

Category: FHF complex